RHEA:53620: (-)-spiroviolene synthase

Enzyme classification: EC 4.2.3.158, (-)-spiroviolene synthase
Equation: (2E,6E,10E)-geranylgeranyl diphosphate = (-)-spiroviolene + diphosphate
Left side:
- (2E,6E,10E)-geranylgeranyl diphosphate [2-trans,6-trans,10-trans-geranylgeranyl diphosphate(3−)]: CHEBI:58756; formula C20H33O7P2, charge -3; SMILES CC(C)=CCC/C(C)=C/CC/C(C)=C/CC/C(C)=C/COP(=O)([O-])OP(=O)([O-])[O-]
Right side:
- (-)-spiroviolene [(−)-spiroviolene]: CHEBI:137523; formula C20H32, charge 0; SMILES C[C@@H]1CC[C@H](C)[C@@]12CC[C@@H]1C2=C[C@@]2(C)CCC(C)(C)[C@@H]12
- diphosphate [diphosphate(3−)]: CHEBI:33019; formula HO7P2, charge -3; SMILES O=P([O-])([O-])OP(=O)([O-])O
Reaction SMILES (left to right): CC(C)=CCC/C(C)=C/CC/C(C)=C/CC/C(C)=C/COP(=O)([O-])OP(=O)([O-])[O-]>>[H][C@@]12C(C)(C)CC[C@]1(C)C=C1[C@]3(CC[C@]12[H])[C@H](C)CC[C@@H]3C.O=P([O-])([O-])OP(=O)([O-])O
Status: approved, chemically balanced.
Cross-references: MetaCyc RXN-18785; KEGG R11823

Enzymes curated in Swiss-Prot (1 proteins, 1 organisms):
- Streptomyces violens (Chainia violens): Spiroviolene synthase (P0DPK6; experimental; PMID:28146322)

Literature: PMID:33084237, PMID:28146322
